Data on one enzyme class from the literature (BRENDA) (part 5 of 6)
Reaction: 1-alkyl-2-acetyl-sn-glycero-3-phosphocholine + H2O = 1-alkyl-sn-glycero-3-phosphocholine + acetate
Natural substrates and products in Mus musculus: 1-O-alkyl-2-acetyl-sn-glycero-3-phosphocholine + H2O -> ? (the substrate is a potent lipid mediator, involved in pathological responses, particularly in inflammation and allergy. Its level is regulated by hydrolysis) [Tsaoussis 1994]; 2-acetyl-1-alkyl-sn-glycero-3-phosphocholine + H2O -> 1-alkyl-sn-glycero-3-phosphocholine + acetate (i.e. platelet-activation factor, reaction leads to inactivation of the factor and therefore inhibitsthe initiation of inflammation processes) [Tjoelker 2000]; 2-acetyl-1-O-alkyl-sn-glycero-3-phosphoric acid + H2O -> 1-O-alkyl-sn-glycero-3-phosphoric acid + acetate [Tjoelker 2000]; physiological functions of isozymes, overview [Tjoelker 2000]; 2-acetyl-1-alkyl-sn-glycero-3-phosphocholine + H2O -> 1-alkyl-sn-glycero-3-phosphocholine + acetate (i.e. platelet-activation factor, a mediator of several vascular and inflammatory diseases) [Biancone 2003]; 2-acetyl-1-alkyl-sn-glycero-3-phosphocholine + H2O -> 1-alkyl-sn-glycero-3-phosphocholine + acetate (i.e. platelet-activation factor) [Arai 2002]; substrate specificity, mammalian isozyme II possesses transacetylase activity as well [Arai 2002]; 1-O-alkyl-2-acetyl-sn-glycero-3-phosphocholine + H2O -> 1-O-alkyl-sn-glycero-3-phosphocholine + acetate (regulation of platelet-activating factor) [Quistad 2005]; the PAF-AH (I) catalytic subunits induces centrosomal amplification and microtubule disorganization by disturbing intracellular localization of LIS1 (a causative gene product for type I lissencephaly) [Yamaguchi 2007]; PAF-AH (II) is involved in the metabolism of esterified 8-isoprostaglandin F2alpha and protects tissue from oxidative stress-induced injury [Kono 2008]; platelet-activating factor + H2O -> ? [Gardner 2008]; 3-O-hexadecyl-2-acetyl-sn-glycero-1-phosphocholine + H2O -> 3-O-hexadecyl-sn-glycero-1-phosphocholine + acetate [Liu 2011]; PAF-AH catalyzes the hydrolysis of the acetyl group esterifying the sn-2 position of PAF, thereby abolishing its biological activity [Lu 2010]
Substrates and products in Mus musculus: 1-O-alkyl-2-acetyl-sn-glycero-3-phosphocholine + H2O -> 1-O-alkyl-sn-glycero-3-phosphocholine + acetate (i.e. PAF) [Tsaoussis 1994]; 1-O-hexadecyl-2-N-methylcarbamoyl-sn-glycero-3-phospho(N,N,N-trimethyl)hexanolamine -> ? [Tsaoussis 1994]; 2-acetyl-1-alkyl-sn-glycero-3-phosphocholine + H2O -> 1-alkyl-sn-glycero-3-phosphocholine + acetate (i.e. platelet-activation factor) [Tjoelker 2000, Biancone 2003]; substrate specificity of the enzyme forms and isoenzyme types [Tjoelker 2000]; enzyme of melanoma cell line inhibits neoangiogenesis and endothelial tubulogenesis in vitro, overview [Biancone 2003]
Metals and ions in Mus musculus: no stimulation by Ca2+ or Mg2+ [Tsaoussis 1994]
Activators (+) in Mus musculus: deoxycholate (activation) [Tsaoussis 1994]; lipopolysaccharides (regulatory function on the enzyme form from plasma) [Tjoelker 2000]
Inhibitors (-) in Mus musculus: 1-O-hexadecyl-2-acetyl-rac-glycerol [Tsaoussis 1994]; 1-O-hexadecyl-2-N-methylcarbamoyl-sn-glycero-3-phospho(N,N,N-trimethyl)hexanolamine [Tsaoussis 1994]; 1-O-hexadecyl-2-N-methylcarbamoyl-sn-glycero-3-phosphocholine [Tsaoussis 1994]; 1-O-hexadecyl-2-O-methyl-sn-glycero-3-phosphocholine [Tsaoussis 1994]; 1-O-hexadecyl-2-thioacetyl-sn-glycero-3-phosphocholine [Tsaoussis 1994]; 1-oleyl-2-acetyl-sn-glycerol [Tsaoussis 1994]; 2-N-methylcarbamyl platelet-activating factor (weak inhibition) [Quistad 2005]; benzodioxaphosphorin 2-oxides (decyl-derivative shows the strongest inhibition among the benzodioxaphosphorin 2-oxides tested) [Quistad 2005]; chlorpyrifos oxon (pentyl- ethyl- and methyl-derivative) [Quistad 2005]; diazoxon (weak inhibition) [Quistad 2005]; n-alkyl methylphosphonofluoridates (derivatives with chain length C8-C18 are highly potent in vitro inhibitors) [Quistad 2005]; Sulfonyl fluorides (weak inhibition) [Quistad 2005]; tribufos (inhibition at 0.1 mM) [Quistad 2005]
KM in Mus musculus: 0.0074 mM for 1-O-alkyl-2-acetyl-sn-glycero-3-phosphocholine [Tsaoussis 1994]
Specific activity in Mus musculus: 0.038 µmol/min/mg [Tsaoussis 1994]; 0.01572 µmol/min/mg [Gardner 2008]
Function in Mus musculus: higher expression of mouse compared with human PAF-AH is not due to variations in catalytic efficiency. A region located at the N-terminal end of PAF-AH regulates expression levels, the degree of hydrophobicity and polarity of the N-terminal region correlates with the level of PAF-AH expression [Gardner 2010]; metabolism (reducing the role for circulating, although perhaps not intracellular, PLA2G7 in in vivo PAF catabolism. In vivo PAF clearance is independent of the PAF receptor) [Liu 2011]; physiological function (PAF is cleared from murine circulation in seconds as an intact molecule through saturable uptake by endothelium. This disappearance is faster than PAF hydrolysis in human or murine blood, and ablation of PLA2G7 has no immediate effect on PAF clearance) [Liu 2011]; malfunction (deletion of the plasma form of PAF-AH abolishes expression of serum and intestinal activities. Mortality rates are significantly lower in enzyme-deficient PAF-AH-/- pups compared to wild-type controls before 24 hours of life but surviving PAF-AH-/- animals are more susceptible to necrotizing enterocolitis, NEC, development compared to wild-type controls) [Lu 2010]; physiological function (the enzyme inactivates platelet-activating factor, PAF. Protective role for endogenous PAF-AH in the development of necrotizing enterocolitis, NEC, and endogenous PAF-AH deficiency may place them at increased risk for disease) [Lu 2010]
Localisation in Mus musculus: extracellular [Tjoelker 2000, Lu 2010]; extracellular (secereted enzyme) [Gardner 2010]; intracellular [Gardner 2010]; extracellular (secreted plasma PAF acetylhydrolase) [Liu 2011]
Source tissue in Mus musculus: plasma [Tsaoussis 1994, Gardner 2010, Liu 2011, Lu 2010]; plasma (plasma isozyme is not associated with low-density lipoprotein LDL, but with high-density lipoprotein HDL) [Tjoelker 2000]; B16-F10 cell (melanoma cell line, implanted in syngenic C57BI/6J mice which then show reduced vascularization and growth) [Biancone 2003]; blood [Quistad 2005, Gardner 2008]; brain [Quistad 2005]; liver [Quistad 2005]; testis [Quistad 2005]; hepatocyte [Kono 2008]; intestinal epithelium [Kono 2008]; kidney (proximal and distal tubules) [Kono 2008]; blood serum [Lu 2010]; intestine [Lu 2010]
Variants in Mus musculus: the murine form of PAF-AH is more resistant to inactivation than the human ortholog: studies on chimeric constructs [MacRitchie 2007]; different human-mouse chimeric constructs are generated [Gardner 2008]; replacement of human PAF-AH residues 42-100 with mouse PAF-AH amino acids 41-99, resulting in construct m41-99H, dramatically increases protein and enzymatic activity expression. Conversely, when mouse cDNA N-terminal residues are replaced with the equivalent human sequences, resulting in construct h42-100M, the levels of expression are significantly decreased [Gardner 2010]; N59Q (site-directed mutagenesis, the mutant and wild-type mouse PAFAH expression levels are similar) [Gardner 2010]; N75Q (site-directed mutagenesis, the mutant and wild-type mouse PAFAH expression levels are similar) [Gardner 2010]; S61P/P63S (site-directed mutagenesis, the mutant and wild-type mouse PAFAH expression levels are similar) [Gardner 2010]; generation of enzyme-deficient PAF-AH-/- mice by targeted disruption of the mouse PAF-AH gene. Mortality rates are significantly lower in PAF-AH-/- pups compared to wild-type controls before 24 hours of life but surviving PAF-AH-/- animals are more susceptible to necrotizing enterocolitis, NEC, development compared to wild-type controls [Lu 2010]
Subunits in Mus musculus: x * 46000 + x * 63000, SDS-PAGE [Tsaoussis 1994]; monomer (intracellular isozyme II, and plasma enzyme form) [Tjoelker 2000]; trimer (the intracellular G-protein-like isozyme Ib consists of two catalytic subunits alpha1 and alpha2 and one regulatory subunit beta) [Tjoelker 2000]; isozyme I exists of alpha1 and alpha2 subunits, catalytic subunits, tertiary structure, as well as of a beta-subunit, the beta-subunit is a regulatory one, isozyme II is a monomer [Arai 2002]
Molecular weight in Mus musculus: 46000 Da (x * 46000 + x * 63000, SDS-PAGE) [Tsaoussis 1994]; 63000 Da (x * 46000 + x * 63000, SDS-PAGE) [Tsaoussis 1994]
pH optimum in Mus musculus: 7.5 (assay at) [Gardner 2010, Lu 2010]
Temperature optimum in Mus musculus: 30 °C (assay at) [Gardner 2010]
Stability in Mus musculus: mouse PAF-AH species displays remarkable stability, and enzymatic activity continues to increase after cycloheximide addition due to processing of inactive precursors to fully active protein [Gardner 2010]
Oxidation stability in Mus musculus: catalytic activity of PAF-AH is sensitive to oxidants. Peroxynitrite mediates oxidative inactivation of PAF-AH. M117, and to a smaller contribution Y307 and Y335 are targets of oxidant attack. Oxidation of the purified enzyme in the absence of lipoproteins prevents subsequent association with low-density lipoproteins [MacRitchie 2007]
Cloning in Mus musculus: expression in Escherichia coli BL-21 [MacRitchie 2007]; overexpression of the catalytic subunits, especially alpha2, in cultured COS cells induced dramatic phenotypical changes including nuclear shape change, centrosomal amplification and microtubule disorganization [Yamaguchi 2007]; expression in Escherichia coli BL21 cells [Gardner 2008]; expression of N- and C-FLAG-tagged wild-type human PAF-AH, expression of FLAG-tagged human wild-type PAF-AH and of the engineered PAF-AH mutant in Escherichia coli. A region located at the N-terminal end of PAF-AH regulates expression levels [Gardner 2010]
Purification in Mus musculus: using anti-FLAG affinity beads [Gardner 2008]
Natural substrates and products in Rhodnius prolixus: platelet activating factor + H2O -> acetate + deacetylated platelet activating factor [Corte-Real 2011]
Substrates and products in Rhodnius prolixus: 1-palmitoyl-2-[12-[(7-nitro-2-1,3-benzoxadiazol-4-yl)amino]dodecanoyl]-sn-glycero-3-phosphocholine + H2O -> ? (substrate activity assay) [Figueiredo 2008]; 1-palmitoyl-2-[6-[(7-nitro-2-1,3-benzoxadiazol-4-yl)amino]hexanoyl]-sn-glycero-3-phosphocholine + H2O -> ? (substrate activity assay) [Figueiredo 2008]; 2-thio-[platelet activating factor] + H2O -> acetate + deacetylated 2-thio-[platelet activating factor] [Corte-Real 2011]
Metals and ions in Rhodnius prolixus: PAF-AH activity is a Ca2+-independent enzyme [Corte-Real 2011]
Inhibitors (-) in Rhodnius prolixus: 4-bromophenacyl bromide [Corte-Real 2011]; no inhibition by EGTA [Corte-Real 2011]; N-tosyl-L-lysine chloromethyl ketone [Corte-Real 2011]; N-tosyl-L-phenylalanyl chloromethyl ketone [Corte-Real 2011]; pepstatin A [Corte-Real 2011]; PMSF [Corte-Real 2011]
Specific activity in Rhodnius prolixus: 4.5 µmol/min/mg (Ca2+-dependent PLA2, cell-free hemolymph of Rhodnius prolixus feeding with blood plus dexamethasone) [Figueiredo 2008]; 6.7 µmol/min/mg (Ca2+-dependent PLA2, control, cell-free hemolymph of Rhodnius prolixus after regular blood feeding) [Figueiredo 2008]; 10.7 µmol/min/mg (Ca2+-dependent PLA2, cell-free hemolymph of Rhodnius prolixus feeding with Trypanosoma rangeli epimastigotes) [Figueiredo 2008]; 12 µmol/min/mg (Ca2+-independent PLA2, cell-free hemolymph of Rhodnius prolixus feeding with blood plus dexamethasone) [Figueiredo 2008]; 14 µmol/min/mg (Ca2+-independent PLA2, control, cell-free hemolymph of Rhodnius prolixus after regular blood feeding) [Figueiredo 2008]; 17 µmol/min/mg (total PLA2, cell-free hemolymph of Rhodnius prolixus feeding with blood plus dexamethasone) [Figueiredo 2008]; 21 µmol/min/mg (total PLA2, control, cell-free hemolymph of Rhodnius prolixus after regular blood feeding) [Figueiredo 2008]; 24 µmol/min/mg (PAF-AH, control, cell-free hemolymph of Rhodnius prolixus after regular blood feeding) [Figueiredo 2008]; 32 µmol/min/mg (Ca2+-independent PLA2, cell-free hemolymph of Rhodnius prolixus feeding with Trypanosoma rangeli epimastigotes) [Figueiredo 2008]; 34 µmol/min/mg (PAF-AH, cell-free hemolymph of Rhodnius prolixus feeding with blood plus dexamethasone) [Figueiredo 2008]; 43 µmol/min/mg (total PLA2, cell-free hemolymph of Rhodnius prolixus feeding with Trypanosoma rangeli epimastigotes) [Figueiredo 2008]; 119 µmol/min/mg (Ca2+-independent PLA2, hemocyte of Rhodnius prolixus feeding with Trypanosoma rangeli epimastigotes) [Figueiredo 2008]; 140 µmol/min/mg (Ca2+-independent PLA2, hemocyte of Rhodnius prolixus feeding with blood plus dexamethasone) [Figueiredo 2008]; 186 µmol/min/mg (Ca2+-independent PLA2, control, hemocyte of Rhodnius prolixus after regular blood feeding) [Figueiredo 2008]; 203 µmol/min/mg (PAF-AH, cell-free hemolymph of Rhodnius prolixus feeding with Trypanosoma rangeli epimastigotes) [Figueiredo 2008]; 381 µmol/min/mg (Ca2+-dependent PLA2, hemocyte of Rhodnius prolixus feeding with blood plus dexamethasone) [Figueiredo 2008]; 427 µmol/min/mg (Ca2+-dependent PLA2, hemocyte of Rhodnius prolixus feeding with Trypanosoma rangeli epimastigotes) [Figueiredo 2008]; 529 µmol/min/mg (total PLA2, hemocyte of Rhodnius prolixus feeding with blood plus dexamethasone) [Figueiredo 2008]; 570 µmol/min/mg (total PLA2, hemocyte of Rhodnius prolixus feeding with Trypanosoma rangeli epimastigotes) [Figueiredo 2008]
Specific activity in Rhodnius prolixus: 702 µmol/min/mg (Ca2+-dependent PLA2, control, hemocyte of Rhodnius prolixus after regular blood feeding) [Figueiredo 2008]; 915 µmol/min/mg (total PLA2, control, hemocyte of Rhodnius prolixus after regular blood feeding) [Figueiredo 2008]
Source tissue in Rhodnius prolixus: hemocyte [Figueiredo 2008]; hemolymph [Figueiredo 2008]; larva [Figueiredo 2008]; saliva (PAF-AH activity in the salivary gland homogenates is lower than in the saliva) [Corte-Real 2011]; salivary gland (PAF-AH activity in the salivary gland homogenates is lower than in the saliva) [Corte-Real 2011]
Molecular weight in Rhodnius prolixus: 28000 Da (gel filtration) [Corte-Real 2011]
pH optimum in Rhodnius prolixus: 8 (activity assay) [Figueiredo 2008]; 7.2 (assay at) [Corte-Real 2011]
Temperature optimum in Rhodnius prolixus: 37 °C (activity assay) [Figueiredo 2008]
Thermal stability in Rhodnius prolixus: 37 °C (salivary PAF-AH is stable at least for 4 h at 37°C) [Corte-Real 2011]
Natural substrates and products in Cavia porcellus: 1-O-alkyl-2-acetyl-sn-glycero-3-phosphocholine + H2O -> ? (inactivation of the substrate which represents a wide variety of bioactivities, including hypotension, platelat activation, bronchoconstriction) [Karasawa 1994]; 2-acetyl-1-alkyl-sn-glycero-3-phosphocholine + H2O -> 1-alkyl-sn-glycero-3-phosphocholine + acetate [Karasawa 2003]
Substrates and products in Cavia porcellus: 1-hexadecyl-2-acetyl-sn-glycerol-3-phosphocholine + H2O -> 1-hexadecyl-sn-glycerol-3-phosphocholine + acetate (i.e. PAF) [Karasawa 1994]; 1-hexadecyl-2-glutaryl-sn-glycero-3-phosphocholine + H2O -> 1-hexadecyl-glycero-3-phosphocholine + glutarate [Karasawa 1994]; 1-hexadecyl-2-succinyl-sn-glycero-3-phosphocholine + H2O -> 1-hexadecyl-glycero-3-phosphocholine + succinate [Karasawa 1994]; 2-acetyl-1-alkyl-sn-glycero-3-phosphocholine + H2O -> 1-alkyl-sn-glycero-3-phosphocholine + acetate (i.e. platelet-activation factor PAF, hydrolysis of the acetyl ester at the sn-2 position, conversion to the inactive lysoPAF; product: i.e. lysoPAF) [Karasawa 2003]
Inhibitors (-) in Cavia porcellus: diisopropylfluorophosphate [Karasawa 1994]; p-bromophenacyl bromide [Karasawa 1994]; phenylmethylsulfonyl fluoride [Karasawa 1994]
Specific activity in Cavia porcellus: 20.3 µmol/min/mg [Karasawa 1994]
Localisation in Cavia porcellus: extracellular (plasma isozyme) [Karasawa 2003]
Source tissue in Cavia porcellus: ascites [Karasawa 1994]; serum [Karasawa 1996]; plasma (plasma isozyme) [Karasawa 2003]
Post-translational modification in Cavia porcellus: side-chain modification (glycoprotein) [Karasawa 1996]
Subunits in Cavia porcellus: monomer (1 * 63000, SDS-PAGE) [Karasawa 1994]
Molecular weight in Cavia porcellus: 63000 Da (gel filtration) [Karasawa 1994]; 43000 Da (propeptide, predicted from cDNA sequence) [Karasawa 1996]; 58000-63000 Da (plasma isozyme, gel filtration) [Karasawa 2003]
Cloning in Cavia porcellus: expression in Escherichia coli [Karasawa 1996]
Purification in Cavia porcellus: from plasma [Karasawa 2003]
Reaction and mechanism in Physarum sp.: 1-alkyl-2-acetyl-sn-glycero-3-phosphocholine + H2O = 1-alkyl-sn-glycero-3-phosphocholine + acetate (stereochemistry) [Min 2001]
Substrates and products in Physarum sp.: 1,2-didecanoyl-sn-glycerol + H2O -> ? [Min 2001]; 1,2-dioctanoyl-sn-glycerol + H2O -> ? [Min 2001]; 1,2-dioctanoylethyleneglycol + H2O -> ? [Min 2001]; 1-acetyl-2-hexadecyl-sn-glycero-3-phosphocholine + H2O -> 2-hexadecyl-sn-glycero-3-phosphocholine + acetate [Min 2001]; 1-decanoyl-rac-glycerol + H2O -> ? [Min 2001]; 1-octanoyl-rac-glycerol + H2O -> ? [Min 2001]; 1-oleoyl-2-acetyl-sn-glycerol + H2O -> 1-oleoyl-sn-glycerol + acetate [Min 2001]; 2-acetyl-1-hexadecyl-sn-glycero-3-phosphocholine + H2O -> 1-hexadecyl-sn-glycero-3-phosphocholine + acetate [Min 2001]; 2-acetyl-1-octadecyl-sn-glycero-3-phosphocholine + H2O -> 1-octadecyl-sn-glycero-3-phosphocholine + acetate [Min 2001]; 2-acetyl-3-octadecyl-sn-glycero-1-phosphocholine + H2O -> 3-octadecyl-sn-glycero-1-phosphocholine + acetate [Min 2001]; butyl acetate + H2O -> butanol + acetate [Min 2001]; dibutyryl-phosphocholine + H2O -> ? [Min 2001]; didecanoyl-phosphocholine + H2O -> ? [Min 2001]; dioctanoyl-phosphocholine + H2O -> ? [Min 2001]; methyl butyrate + H2O -> methanol + butyrate [Min 2001]; substrate specificity, overview [Min 2001]; octyl acetate + H2O -> octanol + acetate [Min 2001]; triacetylglycerol + H2O -> diacetylglycerol + acetate [Min 2001]; tributyrylglycerol + H2O -> dibutyrylglycerol + butyrate [Min 2001]; trioctanoylglycerol + H2O -> dioctanoylglycerol + octanoate [Min 2001]
Natural substrates and products in Mammalia: 1-alkyl-2-acetyl-sn-glycero-3-phosphocholine + H2O -> 1-alkyl-sn-glycero-3-phosphocholine + acetate [McIntyre 2009]
Substrates and products in Mammalia: group VII plasma and type II enzymes also hydrolyze unmodified sn-2 fatty acyl residues up to 5 or 6 carbon atoms long, but this length restriction is greatly relaxed when the omega-end of the sn-2 residue contains oxidized functions [McIntyre 2009]
Source tissue in Mammalia: brain (expression of PAFAH2 mRNA) [McIntyre 2009]; brain (robust expression of PLA2G7 mRNA) [McIntyre 2009]; kidney (expression of PAFAH2 mRNA) [McIntyre 2009]; liver (expression of PAFAH2 mRNA) [McIntyre 2009]; liver (the type II liver isoform is found in several soft tissues) [McIntyre 2009]; macrophage [McIntyre 2009]; placenta (robust expression of PLA2G7 mRNA) [McIntyre 2009]; secretion [McIntyre 2009]; testis (expression of PAFAH2 mRNA) [McIntyre 2009]; white adipose tissue (robust expression of PLA2G7 mRNA) [McIntyre 2009]
Natural substrates and products in Caenorhabditis elegans: 1-O-alkyl-2-acetyl-sn-glycero-3-phosphocholine + H2O -> 1-O-alkyl-sn-glycero-3-phosphocholine + acetate (regulation of platelet-activating factor, essential for epithelial morphogenesis) [Inoue 2004]; hydrolyzes also propionyl and butyloyl groups from phosphoglycerides, and truncated acyl chains derived from oxidative cleavage of long-chain polyunsaturated fatty acyl groups, suggesting that they have a role in scavenging selectively oxidized phospholipid species without acting on structural membrane phospholipids [Inoue 2004]; hydrolyzes also propionyl and butyryl groups from phosphoglycerides, and truncated acyl chains derived from oxidative cleavage of long-chain polyunsaturated fatty acyl groups, suggesting that they have a role in scavenging selectively oxidized phospholipid species without acting on structural membrane phospholipids [Inoue 2004]
Substrates and products in Caenorhabditis elegans: 1-O-alkyl-2-acetyl-sn-glycero-3-phosphocholine + H2O -> 1-O-alkyl-sn-glycero-3-phosphocholine + acetate [Inoue 2004]; no hydrolysis of long acyl chains attached to phosphatidylcholine [Inoue 2004]; oxidized phosphatidylcholine + H2O -> ? [Inoue 2004]
Localisation in Caenorhabditis elegans: cytosol [Inoue 2004]; membrane [Inoue 2004]
Post-translational modification in Caenorhabditis elegans: N-myristoylated at the N-terminus [Inoue 2004]
Variants in Caenorhabditis elegans: loss of function mutants of the two homologous PAF-AH (II) genes, mutant organisms show defects in epithelial sheet formation, resulting in unsuccessful subsequent morphogenesis with complete penetrance [Inoue 2004]; loss of function mutants of the two homologous PAF-AH (II) genes, mutant organisms show defects in epithelial sheet formation, resulting in unsuccessful subsequent morphogenesis with complete penetrance, disruption of paf-2 results in severe impairment of embryonic development, embryos are found to be arrested in the bean stage and fail to elongate [Inoue 2004]
Cloning in Caenorhabditis elegans: cloning of paf-1 gene homologue, expression in Escherichia coli [Inoue 2004]; cloning of paf-2 gene homologue, expression in Escherichia coli [Inoue 2004]
Purification in Caenorhabditis elegans: recombinant protein [Inoue 2004]
Natural substrates and products in Cricetinae: 2-acetyl-1-alkyl-sn-glycero-3-phosphocholine + H2O -> 1-alkyl-sn-glycero-3-phosphocholine + acetate (i.e. platelet-activation factor, reaction leads to inactivation of the factor and therefore inhibits the initiation of inflammation processes) [Tjoelker 2000]; 2-acetyl-1-O-alkyl-sn-glycero-3-phosphoric acid + H2O -> 1-O-alkyl-sn-glycero-3-phosphoric acid + acetate [Tjoelker 2000]; physiological functions of isozymes, overview [Tjoelker 2000]
Substrates and products in Cricetinae: 2-acetyl-1-alkyl-sn-glycero-3-phosphocholine + H2O -> 1-alkyl-sn-glycero-3-phosphocholine + acetate (i.e. platelet-activation factor) [Tjoelker 2000]; substrate specificity of the enzyme forms and isoenzyme types [Tjoelker 2000]
Activators (+) in Cricetinae: interleukin-beta (regulatory function on the enzyme form from plasma, liver and spleen) [Tjoelker 2000]; lipopolysaccharides (regulatory function on the enzyme form from plasma, liver, spleen, lung, and small intestine) [Tjoelker 2000]; tumor necrosis factor-alpha (regulatory function on the enzyme form from plasma, liver and spleen) [Tjoelker 2000]
Localisation in Cricetinae: extracellular (plasma enzyme type, secretion, physiological functions, overview) [Tjoelker 2000]; intracellular (4 isozymes, i.e. isozyme Ia, Ib, II, and the erythrocyte form, physiological functions, overview) [Tjoelker 2000]
Source tissue in Cricetinae: plasma [Tjoelker 2000]
Subunits in Cricetinae: monomer (intracellular isozyme II, and plasma enzyme form) [Tjoelker 2000]; trimer (the intracellular G-protein-like isozyme Ib consists of two catalytic subunits alpha1 and alpha2 and one regulatory subunit beta) [Tjoelker 2000]
Natural substrates and products in Sus scrofa: 1-O-alkyl-2-acetyl-sn-glycero-3-phosphocholine + H2O -> 1-O-alkyl-sn-glycero-3-phosphocholine + acetate (enzyme from red blood cells is not involved in the degradation of platelet-activating factor accumulated in blood) [Karasawa 2005]; phospholipid + H2O -> ? (degradation of phospholipids produced by oxidative stress) [Karasawa 2005]
Substrates and products in Sus scrofa: 1-O-hexadecyl-2-acetyl-sn-glycero-3-phosphocholine + H2O -> 1-O-hexadecyl-sn-glycerol-3-phosphocholine + acetate [Karasawa 2005]
Specific activity in Sus scrofa: 0.176 µmol/min/mg (purified enzyme, 37°C, pH 7.0) [Karasawa 2005]
Localisation in Sus scrofa: soluble [Karasawa 2005]
Source tissue in Sus scrofa: blood (red blood cells) [Karasawa 2005]
Subunits in Sus scrofa: dimer (1 * 26000 + 1 * 28000, dimer consisting of alpha1 and alpha2 subunit, SDS-PAGE, native mass by gel filtration) [Karasawa 2005]; dimer (2 * 28000, dimer consisting of two alpha2 subunits, SDS-PAGE, native mass by gel filtration) [Karasawa 2005]
Molecular weight in Sus scrofa: 26000 Da (1 * 26000 + 1 * 28000, dimer consisting of alpha1 and alpha2 subunit, SDS-PAGE, native mass by gel filtration) [Karasawa 2005]; 28000 Da (1 * 26000 + 1 * 28000, dimer consisting of alpha1 and alpha2 subunit, SDS-PAGE, native mass by gel filtration) [Karasawa 2005]; 28000 Da (2 * 28000, dimer consisting of two alpha2 subunits, SDS-PAGE, native mass by gel filtration) [Karasawa 2005]; 60000 Da (gel filtration) [Karasawa 2005]

Enzyme: EC 3.1.1.47: 1-alkyl-2-acetylglycerophosphocholine esterase.
Protein in Mus musculus: studied in [Tsaoussis 1994, Tjoelker 2000, Biancone 2003, Arai 2002, Quistad 2005, Yamaguchi 2007, Gardner 2008, Gardner 2010, Liu 2011, Lu 2010]; Aspg (A0JNU3), Pafah1b2 (Q61206), Pafah1b3 (Q61205) (lysophospholipase and subunit beta and subunit gamma) [MacRitchie 2007]; Pafah2 (Q8VDG7) [Kono 2008]
Names used in Mus musculus: PAF acetylhydrolase [Tjoelker 2000, Liu 2011]; platelet-activating factor acetylhydrolase [Tjoelker 2000, Arai 2002, Quistad 2005, Gardner 2008, Lu 2010]; PAF-AH [Biancone 2003, Arai 2002, MacRitchie 2007, Gardner 2008, Gardner 2010, Liu 2011]; platelet-activating factor acetyl-hydrolase [Biancone 2003]; type I platelet-activating factor acetylhydrolase [Yamaguchi 2007]; PAF-AH (II) [Kono 2008]; lipoprotein-associated phospholipase A2 [Gardner 2008]; Lp-PLA2 [Gardner 2008]; PAF-acetylhydrolase [Gardner 2010, Lu 2010]; plasma platelet-activating factor acetylhydrolase [Gardner 2010]; plasma PAF acetylhydrolase [Liu 2011]; LpPLA2 [Lu 2010]; PAFAH [Lu 2010]; PLA2G7 [Lu 2010]
Protein in Rhodnius prolixus: studied in [Figueiredo 2008, Corte-Real 2011]
Names used in Rhodnius prolixus: PAF-acetylhydrolase [Figueiredo 2008]; PAF-AH [Figueiredo 2008, Corte-Real 2011]; phospholipase A2 [Figueiredo 2008]; PLA2 [Figueiredo 2008]; platelet activating factor-acetyl hydrolase [Corte-Real 2011]
Protein in Cavia porcellus: studied in [Karasawa 1994, Karasawa 1996, Karasawa 2003]
Names used in Cavia porcellus: PAF-acetylhydrolase [Karasawa 2003]; PAF-AH [Karasawa 2003]; platelet-activating factor-acetylhydrolase [Karasawa 2003]
Protein in Physarum sp.: studied in [Min 2001]
Names used in Physarum sp.: PAF-AH [Min 2001]; platelet-activating factor acetylhydrolase [Min 2001]
Protein in Mammalia: studied in [McIntyre 2009]
Names used in Mammalia: Ca2+-independent phospholipase A2 [McIntyre 2009]; group VII phospholipase A2 [McIntyre 2009]; group VIII phospholipase A2 [McIntyre 2009]; lipoprotein associated phospholipase A2 [McIntyre 2009]; LpPLA2 [McIntyre 2009]; PAF acetylhydrolase [McIntyre 2009]; PAF-AH [McIntyre 2009]; PAFAH2 [McIntyre 2009]; PLA2G7 [McIntyre 2009]; plasma PAF-AH [McIntyre 2009]; platelet-activating factor acetylhydrolase [McIntyre 2009]
Protein in Caenorhabditis elegans: paf-2 (Q22943) (product of the paf-1 gene homologue; Bristol strain N2, two homologous PAF-AH (II) genes, named paf-1 and paf-2; paf-2 (Q22943): product of the paf-2 gene homologue; Bristol strain N2, two homologous PAF-AH (II) genes, named paf-1 and paf-2) [Inoue 2004]
Names used in Caenorhabditis elegans: PAF-AH (II) [Inoue 2004]; Type II platelet-activating factor-acetylhydrolase [Inoue 2004]
Protein in Cricetinae: studied in [Tjoelker 2000]
Names used in Cricetinae: PAF acetylhydrolase [Tjoelker 2000]; platelet-activating factor acetylhydrolase [Tjoelker 2000]
Protein in Sus scrofa: studied in [Karasawa 2005]
Names used in Sus scrofa: PAF-AH [Karasawa 2005]; platelet-activating factor-acetylhydrolase [Karasawa 2005]

References:
[Tsaoussis 1994] Tsaoussis, V.; Vakirtzi-Lemonias, C. The mouse plasma PAF acetylhydrolase: I. Characterization and properties (1994), J. Lipid Mediat. Cell Signal., 9, 301-315.
[Karasawa 1994] Karasawa, K.; Yato, M.; Setaka, M.; Nojima, S. Purification and characterization of platelet-activating factor acetylhydrolase from peritoneal fluid obtained from guinea pigs after endotoxin shock (1994), J. Biochem., 116, 374-379.
[Karasawa 1996] Karasawa, K.; Kuge, O.; Kawasaki, K.; Nishijima, M.; Nakano, Y.; Tomita, M.; Yokoyama, K.; Setaka, M.; Nojima, S. Cloning, expression and characterization of plasma platelet-activating factor-acetylhydrolase from guinea pig (1996), J. Biochem., 120, 838-844.
[Min 2001] Min, J.H.; Wilder, C.; Aoki, J.; Arai, H.; Inoue, K.; Paul, L.; Gelb, M.H. Platelet-activating factor acetylhydrolases: broad substrate specificity and lipoprotein binding does not modulate the catalytic properties of the plasma enzyme (2001), Biochemistry, 40, 4539-4549.
[Tjoelker 2000] Tjoelker, L.W.; Stafforini, D.M. Platelet-activating factor acetylhydrolases in health and disease (2000), Biochim. Biophys. Acta, 1488, 102-123.
[Biancone 2003] Biancone, L.; Cantaluppi, V.; Del Sorbo, L.; Russo, S.; Tjoelker, L.W.; Camussi, G. Platelet-activating factor inactivation by local expression of platelet-activating factor acetyl-hydrolase modifies tumor vascularization and growth (2003), Clin. Cancer Res., 9, 4214-4220.
[Arai 2002] Arai, H.; Koizumi, H.; Aoki, J.; Inoue, K. Platelet-activating factor acetylhydrolase (PAF-AH) (2002), J. Biochem., 131, 635-640.
[Karasawa 2003] Karasawa, K.; Harada, A.; Satoh, N.; Inoue, K.; Setaka, M. Plasma platelet activating factor-acetylhydrolase (PAF-AH) (2003), Prog. Lipid Res., 42, 93-114.
[Karasawa 2005] Karasawa, K.; Shirakura, M.; Harada, A.; Satoh, N.; Yokoyama, K.; Setaka, M.; Inoue, K. Red blood cells highly express type I platelet-activating factor-acetylhydrolase (PAF-AH) which consists of the alpha1/alpha2 complex (2005), J. Biochem., 138, 509-517.
[Inoue 2004] Inoue, T.; Sugimoto, A.; Suzuki, Y.; Yamamoto, M.; Tsujimoto, M.; Inoue, K.; Aoki, J.; Arai, H. Type II platelet-activating factor-acetylhydrolase is essential for epithelial morphogenesis in Caenorhabditis elegans (2004), Proc. Natl. Acad. Sci. USA, 101, 13233-13238.
[Quistad 2005] Quistad, G.B.; Fisher, K.J.; Owen, S.C.; Klintenberg, R.; Casida, J.E. Platelet-activating factor acetylhydrolase: selective inhibition by potent n-alkyl methylphosphonofluoridates (2005), Toxicol. Appl. Pharmacol., 205, 149-156.
[MacRitchie 2007] MacRitchie, A.N.; Gardner, A.A.; Prescott, S.M.; Stafforini, D.M. Molecular basis for susceptibility of plasma platelet-activating factor acetylhydrolase to oxidative inactivation (2007), FASEB J., 21, 1164-1176.
[Yamaguchi 2007] Yamaguchi, N.; Koizumi, H.; Aoki, J.; Natori, Y.; Nishikawa, K.; Natori, Y.; Takanezawa, Y.; Arai, H. Type I platelet-activating factor acetylhydrolase catalytic subunits over-expression induces pleiomorphic nuclei and centrosome amplification (2007), Genes Cells, 12, 1153-1161.
[Kono 2008] Kono, N.; Inoue, T.; Yoshida, Y.; Sato, H.; Matsusue, T.; Itabe, H.; Niki, E.; Aoki, J.; Arai, H. Protection against oxidative stress-induced hepatic injury by intracellular type II platelet-activating factor acetylhydrolase by metabolism of oxidized phospholipids in vivo (2008), J. Biol. Chem., 283, 1628-1636.
[Gardner 2008] Gardner, A.A.; Reichert, E.C.; Topham, M.K.; Stafforini, D.M. Identification of a domain that mediates association of platelet-activating factor acetylhydrolase with high density lipoprotein (2008), J. Biol. Chem., 283, 17099-17106.
[Figueiredo 2008] Figueiredo, M.B.; Genta, F.A.; Garcia, E.S.; Azambuja, P. Lipid mediators and vector infection: Trypanosoma rangeli inhibits Rhodnius prolixus hemocyte phagocytosis by modulation of phospholipase A2 and PAF-acetylhydrolase activities (2008), J. Insect Physiol., 54, 1528-1537.
[McIntyre 2009] McIntyre, T.M.; Prescott, S.M.; Stafforini, D.M. The emerging roles of PAF acetylhydrolase (2009), J. Lipid Res., 50, S255-S259.
[Gardner 2010] Gardner, A.A.; Reichert, E.C.; Alexander, T.S.; Topham, M.K.; Stafforini, D.M. Novel mechanism for regulation of plasma platelet-activating factor acetylhydrolase expression in mammalian cells (2010), Biochem. J., 428, 269-279.
[Liu 2011] Liu, J.; Chen, R.; Marathe, G.K.; Febbraio, M.; Zou, W.; McIntyre, T.M. Circulating platelet-activating factor is primarily cleared by transport, not intravascular hydrolysis by lipoprotein-associated phospholipase A2/PAF acetylhydrolase (2011), Circ. Res., 108, 469-477.
[Corte-Real 2011] Corte-Real, R.; Gomes, R.N.; Castro-Faria-Neto, H.C.; Azambuja, P.; Garcia, E.S. The activity of platelet activating factor-acetyl hydrolase (PAF-AH) in the salivary glands of Rhodnius prolixus (2011), J. Insect Physiol., 57, 825-829.
[Lu 2010] Lu, J.; Pierce, M.; Franklin, A.; Jilling, T.; Stafforini, D.M.; Caplan, M. Dual roles of endogenous platelet-activating factor acetylhydrolase in a murine model of necrotizing enterocolitis (2010), Pediatr. Res., 68, 225-230.